ALR1 (SGD:S000005490)
Organism: Saccharomyces cerevisiae S288C
Type: Gene Ontology causal activity model

Annotated activities:
- ALR1 acts in monoatomic cation transport [mutant phenotype: PMID 9430719]
- ALR1 acts in magnesium ion transport [direct assay: PMID 12167543]
- ALR1 has transmembrane transporter activity [mutant phenotype: PMID 9430719]
Other statements:
- ALR1 (located in cell periphery) [high throughput direct assay: PMID 26928762]
- ALR1 (located in plasma membrane) [mutant phenotype: PMID 9430719]